Relations of Homo sapiens PHF2 in PhosphoSitePlus, through Pathway Commons

PHF2 has its phosphorylation controlled by CHEK1 [PMID 21851590, 23749302, 24719451, 25159151, 27251275]; PRKAA2 [PMID 21552520, 21983960, 23186163, 25159151, 25814448, 25850435 and 2 more]; PRKACA [PMID 18220336, 18452278, 20164059, 20686112, 20860994, 21406692 and 20 more].